Relations of Homo sapiens glycerate in Recon X, through Pathway Commons
These relations were computed from reaction records, so a cited paper may support only one of the underlying steps.

glycerate is produced from 3-hydroxypyruvate [PMID 5635456, 14635115].